regulation of target gene expression by AP-1 ( IL-1 signaling pathway (through p38 cascade) )

Organism: Homo sapiens
Source: INOH (Pathway Commons 12) MI0015348

Evidence (PubMed): 14665666

Steps in order:

Step 1. Binding
Inputs: ATF-2_p {phosphorylated at 71, phosphorylated at 69} + target gene {form 4}
Outputs: ATF-2:target gene complex
Location: nucleus
Where:
  ATF-2_p: any of ATF2
  target gene {form 4} = complex of CRE (IGS_0000001) (DNA), coding region (IMR_0100839) (DNA)
  ATF-2:target gene complex = complex of target gene {form 4}, ATF-2_p {phosphorylated at 71, phosphorylated at 69}
Evidence (PubMed): 14665666, 11274345
Follows, from another pathway: p38 cascade ( IL-1 signaling pathway (through p38 cascade) )
Next: step 2

Step 2. Transcription
Template: coding region (IMR_0100839) (DNA)
Product: transcript (IGS_0000037) (RNA)
Location: nucleus
Evidence (PubMed): 12620219

Genes (4): ATF2, IGS_0000001, IGS_0000037, IMR_0100839